SR18292
Homo sapiens, Comparative Toxicogenomics Database, MeSH C000710175

Interactions in context:
- SR18292 inhibits the reaction [malvidin inhibits the reaction [[Lipopolysaccharides co-treated with Adenosine Triphosphate] results in decreased expression of HMOX1 protein]] (PMID 38135199)
- SR18292 inhibits the reaction [malvidin inhibits the reaction [[Lipopolysaccharides co-treated with Adenosine Triphosphate] results in increased cleavage of and results in increased secretion of IL1B protein]] (PMID 38135199)
- SR18292 inhibits the reaction [malvidin inhibits the reaction [[Lipopolysaccharides co-treated with Adenosine Triphosphate] results in decreased expression of NFE2L2 protein]] (PMID 38135199)
- SR18292 inhibits the reaction [neohesperidin inhibits the reaction [Palmitic Acid results in decreased expression of NFE2L2 mRNA]] (PMID 32759940)
- SR18292 inhibits the reaction [malvidin inhibits the reaction [[Lipopolysaccharides co-treated with Adenosine Triphosphate] results in increased expression of NLRP3 protein]] (PMID 38135199)
- SR18292 inhibits the reaction [neohesperidin inhibits the reaction [Palmitic Acid results in decreased expression of TFAM mRNA]] (PMID 32759940)

Effects on cell and tissue processes:
- SR18292 inhibits the reaction [neohesperidin inhibits the reaction [[Palmitic Acid affects ATP metabolic process] which results in decreased abundance of Adenosine Triphosphate]], in Hep G2 Cells (PMID 32759940)
- SR18292 inhibits the reaction [neohesperidin inhibits the reaction [Palmitic Acid results in decreased mitochondrial proliferation]], in Hep G2 Cells, Mitochondria (PMID 32759940)
- SR18292 inhibits the reaction [neohesperidin inhibits the reaction [Palmitic Acid results in decreased succinate dehydrogenase activity]], in Hep G2 Cells, Mitochondria (PMID 32759940)
- SR18292 inhibits the reaction [neohesperidin inhibits the reaction [[Palmitic Acid affects triglyceride metabolic process] which results in increased abundance of Triglycerides]], in Hep G2 Cells (PMID 32759940)
